Organism: Homo sapiens
Source: Lambert2018, tfcat annot

Members (11):
1. ARID5B, CEBPG, EMX1, FOXO4, MYF5, NKX6-2, NR1D2, OTX2, SOX15, SOX4, TFEC

Category: DNA Binding;DNA-Binding: sequence-specific;TF Gene Candidate;Transactivation